REN (renin)
Signalling relations curated in SPIKE. Organism: Homo sapiens.

Interacts with: PCSK5 (IP) [PMID 16713569]; KCTD15 (IP) [PMID 16169070]